Events in order:
1. Molecular initiating event: Formation, Pro-mutagenic DNA Adducts [molecular level]
2. Key event: Metabolism of AFB1, Production of Reactive Electrophiles [molecular level]
3. Key event: Increased, Insufficient repair or mis-repair of pro-mutagenic DNA adducts [molecular level]
4. Key event: Increased, Induced Mutations in Critical Genes [cellular level]
5. Key event: Clonal Expansion/Cell Proliferation, to form Altered Hepatic Foci (AHF) [organ level]
6. Adverse outcome: Tumorigenesis, Hepatocellular carcinoma [individual level]

Causal links:
- Metabolism of AFB1, Production of Reactive Electrophiles leads to Formation, Pro-mutagenic DNA Adducts (adjacent, evidence high)
- Formation, Pro-mutagenic DNA Adducts leads to Increased, Insufficient repair or mis-repair of pro-mutagenic DNA adducts (adjacent)
- Increased, Insufficient repair or mis-repair of pro-mutagenic DNA adducts leads to Increased, Induced Mutations in Critical Genes (adjacent, evidence moderate)
- Increased, Induced Mutations in Critical Genes leads to Clonal Expansion/Cell Proliferation, to form Altered Hepatic Foci (AHF) (adjacent, evidence moderate, quantitative understanding moderate)
- Clonal Expansion/Cell Proliferation, to form Altered Hepatic Foci (AHF) leads to Tumorigenesis, Hepatocellular carcinoma (adjacent, evidence moderate, quantitative understanding moderate)
- Formation, Pro-mutagenic DNA Adducts leads to Clonal Expansion/Cell Proliferation, to form Altered Hepatic Foci (AHF) (non-adjacent, evidence high, quantitative understanding high)
- Formation, Pro-mutagenic DNA Adducts leads to Tumorigenesis, Hepatocellular carcinoma (non-adjacent, evidence moderate, quantitative understanding moderate)
- Increased, Induced Mutations in Critical Genes leads to Tumorigenesis, Hepatocellular carcinoma (non-adjacent, evidence moderate, quantitative understanding low)

Taxa (evidence): humans (high), rat (high), tree shrew (high), rainbow trout (high), guinea pig (high), Syrian hamsters (high), chickens (moderate), turkey (moderate), domestic cattle (moderate), swine (moderate), dogs (moderate), cats (moderate), rhesus monkeys (moderate)
Life stages: During development and at adulthood (moderate)
Sex: Unspecific (high)

Name: AFB1: Mutagenic Mode-of-Action leading to Hepatocellular Carcinoma (HCC)
Adverse outcome pathway 46, AOP-Wiki. Short name: Mutagenic MOA for Cancer 2
OECD status: Under Review

Abstract:
Aflatoxin B1 (AFB1), with ubiquitous exposure and a rich database, was selected as a case study for development of an AOP on mutagenic MOA for cancer. AFB1 has been determined to induce the AO hepatocellular carcinoma (HCC) via a DNA-reactive MOA in many species, including humans. The sequential KEs identified for AFB1 are as follows: pre-MIE: Hepatic metabolic activation; MIE: Formation of a pro-mutagenic DNA adduct (N7-AFB1-guanine or AFB1-FAPy); KE#1: Inadequate or mis-repair of the pro-mutagenic DNA adducts; KE#2: Induced mutation in critical gene(s); KE#3: Cellular proliferation and clonal expansion of mutant cells (pre-neoplastic lesions); AO: HCC

Background:
This AOP describes a mutagenic mode of action (MOA) for cancer, using Aflatoxin B1 (AFB1) as a case example. Mutagenic MOAs are distinguished from other MOAs for cancer in that the chemical induces mutations in genes that are involved in the etiology of the cancer. This MOA is distinguished from a non-mutagenic MOA for carcinogens that cause proliferation of cells with existing mutations, or that in some other way promote the growth of cancer gene mutant cells. The induction of mutation in the cancer critical gene is the key event (KE) that is unique to mutagenic MOA (Jarabek et al., 2009; Pottenger et al., 2014). In this AFB1 case example, mutation in critical genes is a consequence of formation of pro-mutagenic DNA adducts by metabolites of the chemical. It is important to note that all cancers involve an increase in cells containing mutations in cancer critical gene(s). Likewise, cell proliferation is an essential step in the formation of tumors. To establish that an agent has a mutagenic MOA, it is necessary to determine the key events, both in terms of temporality and of dose-response concordance, between the increase in the number of mutant cells, cell proliferation, the appearance of any pre-neoplastic lesions, and ultimately tumor occurrence. The types of data that can be used to investigate whether a chemical acts via a mutagenic MOA include information on the chemical’s ability to cause mutations, the temporality of those induced mutations, and the type of mutations that the chemical induces. It is not sufficient to determine if the chemical can induce mutations in any one of a number of standard gene mutation assays. Furthermore, because the etiology of all tumors includes an increase in cells with cancer gene mutations, the presence of mutations in the tumor tissue does not provide definitive information on MOA. When there is a high frequency of tumors with specific mutations (as is the case for AFB1), this observation provides a hypothesis that can be further evaluated.
The most definitive level of proof that a chemical acts via a mutagenic MOA is the demonstration that the chemical can induce the specific cancer gene mutation(s) observed in a majority of the specific tumors, and that the formation of this mutation is an early KE in the AOP (Moore et al., 2008). In the absence of this information, the ability of the chemical to induce the type(s) of mutations seen in the majority of the specific tumors adds greatly to the weight of evidence. Such information on specific chemical-induced mutations in cancer critical genes is uncommon, and currently, no such information is available for AFB1. A newly developed method, allele specific competitive blocker-polymerase chain reaction (ACB-PCR) has proved useful in providing such information, and data on specific chemical-induced mutations are available for only a very small number of chemicals (Parsons et al., 2010).
Both in vitro and in vivo gene mutation assays can detect chemically induced mutations; by sequencing the DNA from mutants induced in these assays, the type(s) of mutations that a chemical induces can be determined. A match between the type(s) of mutations found in these surrogate gene mutation assays and the mutations seen in a majority of the tumors provides a high level of confidence that the chemical has a mutagenic MOA for the induction of those specific tumors. Fortunately this type of data is available for AFB1.
This AOP is written for AFB1, a data-rich chemical. It is clear that (1) AFB1 can induce mutations in gene mutation assays; (2) AFB1 induces hepatocellular carcinoma (HCC) in a variety of species, including humans; (3) there is a high frequency of a specific cancer gene mutation (codon 249 of p53) in the human HCCs found in people in regions with high AFB1 exposure; and (4) the type of mutation seen in the human tumor (codon 249 of p53) is the same type of mutation that is seen in the surrogate gene mutation assay. Thus there is a high level of confidence that AFB1 has a mutagenic MOA for HCC in humans.
The AOP for a mutagenic MOA for liver cancer induced by Aflatoxin B1 includes the following series of key events: • pre-MIE: Hepatic metabolic activation • MIE: Pro-mutagenic DNA adduct formation • KE#1: Insufficient repair or mis-repair of pro-mutagenic DNA adducts • KE#2: Induced mutation in critical genes • KE#3: Cellular proliferation and clonal expansion of mutant cells (pre-neoplastic lesions) • AO: Hepatocellular carcinoma (HCC)
This AOP describes the KE that are specific to a mutagenic MOA for AFB1 (e.g., [pre-Molecular Initiating Event or pre-MIE: metabolic activation,] MIE: pro-mutagenic AFB1 DNA adduct, KE#1: insufficient/mis-repair of DNA, KE#2: induced mutation in critical gene). In addition, this AOP includes all of the steps involved from the exposure to AFB1 through to the appearance of the HCC, the adverse outcome. KE#3, the occurrence and growth of altered hepatic foci and the subsequent development of HCC (as described below) are events that would be involved in the etiology of all HCC whether occurring through a mutagenic MOA or another, different MOA. Although AFB1-specific information is lacking for these later steps in the AOP, the accumulated scientific knowledge of the development of HCC includes the recognition that all AOPs leading to HCC have a number of general steps in common; thus, these general steps are included in this AOP and are identified as not being specific to AFB1-induced HCC.

Evidence for chemical initiation (Formation, Pro-mutagenic DNA Adducts):
An extensive database demonstrates the formation of AFB1-specific DNA adducts in many different systems and from several laboratories. In particular, Groopman’s lab and Essigman’s group, among others, have provided pivotal data to demonstrate the formation of these pro-mutagenic AFB1-induced DNA adducts (Croy and Wogan, 1981a,b; Croy et al., 1978; Groopman et al., 1992; Smela et al., 2002; Egner et al., 2006). Lutz (1987) summarized data from a thesis that measured tritiated DNA in liver following p.o. administration of tritiated AFB1 to male F344 rats over a range of doses, from 1 ng AFB1/kg bw to 104 ng AFB1/kg bw and the dose-response was reported to be linear; only limited experimental details are available for this dataset, which relied on less sophisticated and less specific analytical methods than are currently available.

Regulatory relevance (Tumorigenesis, Hepatocellular carcinoma):
Although not specifically used EPA for regulatory determinations vis-à-vis AFB1, HCC has been used as an adverse endpoint in many hazard assessments that can be used as input to risk management decisions. The U.S. EPA Integrated Risk Information System (IRIS database) contains 111 instances wherein HCC has been considered in hazard assessment of environmental contaminants. For example, HCC in rats formed part of the weight of evidence in categorizing polychlorinated biphenyls as probable human carcinogens. These tumors, combined with other liver tumors, also formed the basis for quantitative dose-response assessment for cancer induced by polychlorinated biphenyls by the oral route.(USEPA, 2014).
Given that AFB1 can be a contaminant in both human food and animal feed, FDA has established allowable limits. http://www.fda.gov/downloads/advisorycommittees/committeesmeetingmaterials/foodadvisorycommittee/ucm428947.pdf

Domain of applicability:
This AOP is applicable to all life stages, to many vertebrate taxons, and to both genders.

Essentiality of the key events:
Support for Essentiality of KEs
Support for Essentiality of KEs | Defining Question | High (Strong) | Moderate | Weak
| Are downstream key events and/or the AO prevented if an upstream key event is blocked? [e.g., stop/reversibility studies, antagonism, knock out models, etc.) | Multiple lines of experimental evidence illustrating essentiality for several of the key events | There is at least one line of experimental evidence indicating essentiality of an important key event | Indirect or no experimental evidence of the essentiality of any of the key events
Hepatic metabolism | Essentiality of the pre-MIE is Strong. Rationale: S9 activation, Oltipraz or CDDO-Im chemointervention. Quantity of exo-epoxide formed influences the number of adducts formed (e.g., differences between rats and mice)
Formation of Pro-mutagenic DNA adducts | Essentiality of the MIE is Strong. Rationale: Limited direct empirical support: when total adducts reduced due to oltipraz or CDDO-Im, few or no tumors, which allows inference of the contrary—when adducts present, can get tumors
Insufficient or Mis-repair of pro-mutagenic DNA adducts. | Essentiality of the KE1 is Strong Rationale: Necessary; data from repair deficient yeast demonstrate that mutations are increased when repair is deficient
Induced mutations in critical genes | Essentiality of the KE2 is Strong Rationale: Necessary. While there is no direct data for AFB1 that mutations are “induced” in critical genes, it is clear that having an increased number of cells with mutations in critical genes is required for the altered phenotype that leads to cell proliferation and ultimately to tumors.
Clonal Expansion / Cell Proliferation (AHF) | Essentiality of the KE3 is Strong Rationale: Necessary, chemoprevention studies, HBV and possible effect on proliferation The plethora of longer term initiation-promotion studies provide much evidence for the clonal expansion of foci.
Chemoprotection
A number of substances have been shown to act as chemoprotectant or chemopreventive agents against AFB1-induced liver tumors [1-3]. These compounds may act at several points in the pathway beginning with exposure to AFB1 and ending with the occurrence of tumors; such data address the essentiality of key events. Below we consider a framework for the action of chemoprotectants based on the KEs in the AOP and then attempt a classification of various chemoprotectants based on this framework with consideration of cellular signaling pathways that likely underlie their chemoprotective action [4,5]. Framework for Chemoprotectant Action
Chemoprotective agents may act in the three distinct ways: • protection against the formation of pro-mutagenic adducts • protection against mutations in tumor-critical locations • protection against the formation of pre-neoplastic lesions and tumors through appropriate cell cycle checkpoints or cytotoxicity
First, chemoprotectants could enhance detoxification metabolic pathways (e.g., GST conjugation) for AFB1 or decrease formation of the pro-mutagenic exo-epoxide metabolite. Second, AFB1 pro-mutagenic adducts may form in locations that lead to critical (pro-tumorigenic) mutations or in locations that are much less likely to lead to critical (pro-tumorigenic) mutations. Chemoprotectants could decrease the likelihood of adducts occurring in tumor-critical locations or enhance the fidelity and efficacy of DNA repair processes, thus reducing the effective numbers and impact of any pro-mutagenic adducts.
Third, chemoprotectants may act to block or lessen the progression from AFB1-induced critical mutations to pre-neoplastic lesions and tumors. Alternatively, chemoprotectants may enhance the ability of cell cycle checkpoint systems to interfere with cell replication (critical to render a mutation permanent and thus heritable), or may produce apoptotic cell death. In addition, chemoprotectants may produce cytotoxicity in cells with a sufficient number of adducts such that the cells die before any mutations can be fixed at the next cell division. Induction of cellular defense against electrophilic and oxidative stress is mediated through a signaling pathway via the transcription factor called nuclear factor erythroid 2-related factor 2 (Nrf2) and the Kelch-like erythroid cell-derived protein 1 (Keap1). Nrf2 turns over rapidly within cells via ubiquitination unless critical cysteine thiols of these two molecules are modified by oxidants or electrophiles. Reduced ubiquitination of Nrf2-Keap1 will increase cellular levels of free Nrf2 and lead to binding of Nrf2 dimers to anti-oxidant response elements (AREs) on DNA, resulting in the induction of anti-oxidant genes. Anti-oxidants such as the food additive butylated hydroxyanisole (BHA), phytochemicals such as genistein, quercetin and curcumin, redox-active bisphenols and quinones, thiocarbamates, dithiolethiones, polyphenols and triterpenoids are all capable of modifying the cysteine residues on Nrf2 and Keap1, and thus they can all serve as ARE inducers.
Nrf2 can induce a large number of ARE-dependent genes including the mixed function oxidase CYP2A5, the Phase 2 enzymes UGT1A1 and SULT3A1, superoxide dismutase, peroxiredoxin, glutathione peroxidase, heme oxygenase 1 (HO-1) and others [6]. In fact, the constellation of ARE-dependent enzymes likely act in all of the ways discussed in the framework above.
The majority of chemoprotective agents appear to work via activation of Keap1 due to cysteine modification.
Actions of Some Specific Chemoprotectants
In this section, the actions of specific chemoprotectants will be considered.
Selenium
Dietary selenium reduced the volume fraction of altered hepatic foci (AHF) occurring in the livers of rats fed a high fat diet ten weeks after initiation with 10 days of intragastric administration of 4 mg/kg AFB1. In rats fed diets containing 0.15 ppm Se or more, glutathione peroxidase was elevated compared with animals fed diets containing <0.02 ppm Se [7]. Se may modify cysteine residues on Nrf2-Keap1.
Oltipraz
The dithiolthione oltipraz was administered to rats at 0.01 to 0.1% in the diet for 1 week prior to administration of 250 μg/kg AFB1 by gavage 5 days per week for two weeks. The rats continued a diet containing oltipraz for one week following cessation of AFB1 administration. The animals were then restored to a control diet and sacrificed twelve weeks later. Oltipraz increased GST activity and reduced the volume of GGT-positive foci in a dose-dependent manner, but did not eliminate their formation completely. In rats administered a single gavage dose of 250 μg/kg (14C)-AFB1 and sacrificed two hours later, binding of the labeled AFB1 to DNA was reduced in a dose-dependent fashion, thus AFB1-induced DNA adduct formation is reduced, probably due to the induction of GST activity. In rats maintained on diets containing 0.01 and 0.1% oltipraz, a number of ARE-associated enzymes were induced in a dose-dependent fashion [8]. In a separate study, 0.075% oltipraz in the diet reduced the volume fraction of AFB1-induced GGT+ foci at 3 months and completely prevented the occurrence of tumors for times up to two years [9]. Oltipraz given following AFB1 exposure also reduced the volume percent of GST-P+ foci [10].
It is not entirely clear whether oltipraz acts by increasing DNA repair. A cell-free system was used to examine nucleotide excision repair in human cells in vitro and in livers from rats exposed to AFB1 and oltipraz; NER DNA repair enzymes were not induced by oltipraz and are not known to be associated with AREs [11]. However, some studies suggest that eukaryotic NER expression is induced by exposure to phytochemicals (Gross-Steinmeyer et al. 2010), and alteration of DNA repair has been suggested as a pathway of chemoprevention for AFB1 carcinogenesis (Gross-Steinmeyer and Eaton, 2012). Oltipraz likely acts by activating the Nrf2-Keap1 pathway [12]. Oltipraz has been shown to be successful as a chemoprotectant in humans exposed to AFB1, presumably by similar mechanisms to those elucidated in rats [3,13,14].
Chlorophyllin
In Rainbow trout, chlorophyllin interferes with the formation of AFB1 adducts by forming a non-covalent complex with AFB1 [15]. This complex is not subject to metabolism by Phase 1 enzymes and thus the pro-mutagenic exo-epoxide metabolite cannot be formed. Chlorophyllin also induces ARE-associated enzymes HO-1 and NQO1 [16]; however, the primary mechanism for cancer prevention appears to be reduction in the uptake and bioavailability of AFB1 and its exo-epoxide [17,18]. In rats, administration of chlorophyllin after treatment with AFB1 had no effect on reducing the occurrence or volume of AHF in rats [19].
In human volunteers administered 14C-AFB1, co-administration of chlorophyllin increased the level of AFB1 equivalents in the urine [20]. This finding indicates that chlorophyllin works in humans in a similar fashion—by binding AFB1 prior to metabolism and thus limiting uptake/bioavailability.
Sulforaphane
Sulforaphane also appears to be a potent activator of the Nrf2-Keap1 pathway leading to increased expression of carcinogen detoxifying enzymes [12,21].
Other Phytochemicals
Green tea polyphenols and Korean red ginseng act as chemoprotectants. The effect is based on their anti-oxidant and anti-inflammatory properties, and likely mediated through the Nrf2-Keap1 anti-oxidant pathway, similar to what was described previously [22,23].
CDDO-Im and other Triterpenoids
Very recently, a landmark paper by Johnson et al. (2014) demonstrated that administration of the triterpenoid CDDO-Im prior to and during 28 days of dosing rats with AFB1 provided complete protection against the formation of both pre-neoplastic lesions and liver tumors. [24]. In addition, the rats treated with CDDO-Im maintained a reduced yet still significant burden of AFB1 adducts in their liver. Triterpenoids are potent inducers of the Nrf2-Keap1 ARE pathway. Commentaries on this paper noted both that Nrf2 activation introduced a nonlinearity into the AFB1 adduct-to-tumor relationship and also might provide significant protection in human populations exposed to AFB1 [2,25].
1. Yates MS, Kensler TW (2007) Keap1 eye on the target: chemoprevention of liver cancer. Acta Pharmacol Sin 28: 1331-1342.
2. Olden K, Vulimiri SV (2014) Laboratory to community: chemoprevention is the answer. Cancer Prev Res (Phila) 7: 648-652.
3. Kensler TW, Egner PA, Wang J-B, Zhu Y-R, Zhang B-C, et al (2004) Chemoprevention of hepatocellular carcinoma in aflatoxin endemic areas. Gastroenterology 127: S310-S318.
4. Ma Q, He X (2012) Molecular basis of electrophilic and oxidative defense: promises and perils of Nrf2. Pharmacol Rev 64: 1055-1081.
5. Jaramillo MC, Zhang DD (2013) The emerging role of the Nrf2-Keap1 signaling pathway in cancer. Genes Dev 27: 2179-2191.
6. Kwak MK, Itoh K, Yamamoto M, Sutter TR, Kensler TW (2001) Role of transcription factor Nrf2 in the induction of hepatic phase 2 and antioxidative enzymes in vivo by the cancer chemoprotective agent, 3H-1, 2-dimethiole-3-thione. Mol Med 7: 135-145.
7. Baldwin S, Parker RS (1987) Influence of dietary fat and selenium in initiation and promotion of aflatoxin B1-induced preneoplastic foci in rat liver. Carcinogenesis 8: 101-107.
8. Kensler TW, Egner PA, Dolan PM, Groopman JD, Roebuck BD (1987) Mechanism of protection against aflatoxin tumorigenicity in rats fed 5-(2-pyrazinyl)-4-methyl-1,2-dithiol-3-thione (oltipraz) and related 1,2-dithiol-3-thiones and 1,2-dithiol-3-ones. Cancer Res 47: 4271-4277.
9. Roebuck BD, Liu YL, Rogers AE, Groopman JD, Kensler TW (1991) Protection against aflatoxin B1-induced hepatocarcinogenesis in F344 rats by 5-(2-pyrazinyl)-4-methyl-1,2-dithiole-3-thione (oltipraz): predictive role for short-term molecular dosimetry. Cancer Res 51: 5501-5506.
10. Maxuitenko YY, MacMillan DL, Kensler TW, Roebuck BD (1993) Evaluation of the post-initiation effects of oltipraz on aflatoxin B1-induced preneoplastic foci in a rat model of hepatic tumorigenesis. Carcinogenesis 14: 2423-2425.
11. Sparfel L, Langouët S, Fautrel A, Salles B, Guillouzo A (2002) Investigations on the effects of oltipraz on the nucleotide excision repair in the liver. Biochem Pharmacol 63: 745-749.
12. Kensler TW, Roebuck BD, Wogan GN, Groopman JD (2011) Aflatoxin: a 50-year odyssey of mechanistic and translational toxicology. Toxicol Sci 120 Suppl 1: S28-S48.
13. Gross-Steinmeyer K, Eaton DL (2012) Dietary modulation of the biotransformation and genotoxicity of aflatoxin B(1). Toxicology 299: 69-79.
14. Sudakin DL (2003) Dietary aflatoxin exposure and chemoprevention of cancer: a clinical review. J Toxicol Clin Toxicol 41: 195-204.
15. Breinholt V, Schimerlik M, Dashwood R, Bailey G (1995) Mechanisms of chlorophyllin anticarcinogenesis against aflatoxin B1: complex formation with the carcinogen. Chem Res Toxicol 8: 506-514.
16. Zhang Y, Guan L, Wang X, Wen T, Xing J, Zhao J (2008) Protection of chlorophyllin against oxidative damage by inducing HO-1 and NQO1 expression mediated by PI3K/Akt and Nrf2. Free Radic Res 42: 362-371.
17. Hayashi T, Schimerlik M, Bailey G (1999) Mechanisms of chlorophyllin anticarcinogenesis: dose-responsive inhibition of aflatoxin uptake and biodistribution following oral co-administration in rainbow trout. Toxicol Appl Pharmacol 158: 132-140.
18. Breinholt V, Arbogast D, Loveland P, Pereira C, Dashwood R, et al (1999) Chlorophyllin chemoprevention in trout initiated by aflatoxin B(1) bath treatment: An evaluation of reduced bioavailability vs. target organ protective mechanisms. Toxicol Appl Pharmacol 158: 141-151.
19. Orner GA, Roebuck BD, Dashwood RH, Bailey GS (2006) Post-initiation chlorophyllin exposure does not modulate aflatoxin-induced foci in the liver and colon of rats. J Carcinog 5: 6. 20. Jubert C, Mata J, Bench G, Dashwood R, Pereira C, et al (2009) Effects of chlorophyll and chlorophyllin on low-dose aflatoxin B(1) pharmacokinetics in human volunteers. Cancer Prev Res (Phila) 2: 1015-1022. 21. Keum Y-S, Yu S, Chang PP-J, Yuan X, Kim J-H, et al (2006) Mechanism of action of sulforaphane: inhibition of p38 mitogen-activated protein kinase isoforms contributing to the induction of antioxidant response element-mediated heme oxygenase-1 in human hepatoma HepG2 cells. Cancer Res 66: 8804-8813.
22. Qin G, Ning Y, Lotlikar PD (2000) Chemoprevention of aflatoxin B1-initiated and carbon tetrachloride-promoted hepatocarcinogenesis in the rat by green tea. Nutr Cancer 38: 215-222.
23. Kim Y-S, Kim Y-H, Noh J-R, Cho E-S, Park J-H, Son H-Y (2011) Protective Effect of Korean Red Ginseng against Aflatoxin B1-Induced Hepatotoxicity in Rat. J Ginseng Res 35: 243-249.
24. Johnson NM, Egner PA, Baxter VK, Sporn MB, Wible RS, et al (2014) Complete protection against aflatoxin B1-induced liver cancer with triterpenoid: DNA adduct dosimetry, molecular signature and genotoxicity threshold. Cancer Prev Res (Phila) .
25. Eaton DL, Schaupp CM (2014) Of mice, rats, and men: could Nrf2 activation protect against aflatoxin heptocarcinogenesis in humans? Cancer Prev Res (Phila) 7: 653-657.

Weight of evidence:
Support for Biological Plausibility of KERs
Support for Biological Plausibility of KERs | Defining Question | High (Strong) | Moderate | Weak
| a) Is there a mechanistic (i.e., structural or functional) relationship between KEup and KEdown consistent with established biological knowledge? | Extensive understanding of the KER based on extensive previous documentation and broad acceptance (e.g., mutation leading to tumors) -Established mechanistic basis | The KER is plausible but scientific understanding is not completely established. | Only limited or indirect evidence for KER (i.e., based on empirical support, only (See 3.)
Hepatic metabolic activation directly to formation of pro-mutagenic DNA adducts | Biological Plausibility of the pre-MIE => MIE is Strong Rationale: Long-established knowledge of the metabolism of AFB1 to specific reactive electrophiles that form pro-mutagenic DNA adducts.
Pro-mutagenic adduct formation directly to Insufficient / Mis-repair of pro-mutagenic adducts | Biological Plausibility of MIE => KE1 is Strong. Rationale: not much direct empirical support but strongly accepted.
Insufficient/Mis-repair directly to Induced mutations in critical gene | Biological Plausibility of KE1 => KE2 is Strong Rationale: Long established knowledge : Empirical data from yeast with defective repair systems leads to increased mutations—infer increased mutations in critical genes
Induced mutations directly to clonal expansion / cell proliferation (AHF) | Biological Plausibility of KE2 => KE3 is Strong Rationale: Necessary. Based on chemoprevention studies, HBV, and the plethora of initiation-promotion studies.
Clonal Expansion / Cell Proliferation directly to HCC | Biological Plausibility of KE3 => AO is Strong Rationale: Long established knowledge; the plethora of longer term initiation-promotion studies provide much evidence of the link from clonal expansion of foci to HCC.
Indirect: Pro-mutagenic adducts to clonal expansion / cell proliferation (AHF) | Biological Plausibility of MIE => KE3 is Strong Rationale: Based on the relationship of adducts to AHF, data on chemopreventive agents that specifically decrease adduct formation also decrease the occurrence of AHF.
Indirect: Pro-mutagenic adducts to HCC | Biological Plausibility of MIE => AO is Strong Rationale: The relationship of adducts to HCC depends of two well-established relationships between adducts and AHF and between AHF and HCC. Because of these well-estabilished relationships, the biological plausibility is judged to be strong.
Indirect: Mutations to HCC | Biological Plausibility of KE2 => AO is Strong Rationale: The relationship of mutations to cancer is well-established. However, what is not clear is whether mutations observed early in the cancer process are the same as those observed in tumors. However, the relationship of adducts to AHF and AHF to tumors are both strong . thusthis indirect KER is also strong.
Dose-Time Concordance Table Based on Available Data
AFB1 is a data-rich chemical, and it is clear that it induces hepatocellular carcinoma (HCC) in rats, fish, and in humans, among other species. The vast majority of experiments, however, were not designed with the intention of arraying the information in a dose- and time-concordant manner. As indicated in this table, there are no quantitative data (aside from the induction of pre-neoplastic lesions and HCCs) that can be used to develop the quantitative relationships between the KEs. The KEs that have been identified for AFB1-induced HCC begin with metabolism to reactive moieties and a key metabolite forming pro-mutagenic DNA adducts. If these adducts are not repaired, are mis-repaired, or are insufficiently repaired, this can lead to the induction of mutations (primarily G:C to T:A transversions) across the genome (Dycaico et al., 1996; Chen et al. 2010 ). There are sufficient data to indicate that at least one hot-spot for mutation induction occurs in codon 249 (G:C to T:A transversion) of the p53 gene. This conclusion is based on the fact that this mutation has been observed in up to 75% of liver cancers in humans residing in the high AFB1 incidence areas of China and East Africa, but the same mutation is rarely seen in no or low AFB1 areas (Hsu et al., 1991 and Bressac et al., 1991). Because of a lack of practicable methods, there are no studies conclusively demonstrating that AFB1 exposure induces these specific mutations in vivo. To be conclusive, demonstration of specific cancer gene mutation would have to be shown following relatively short exposure to AFB1 and long before the observation of any pre-neoplastic AHF lesions or HCCs.
There have, however, been some studies in which rodents have been exposed to AFB1 and either pro-mutagenic DNA adducts or increased mutant frequency in a surrogate gene (Lac I or cII) of a transgenic rodent have been observed. These data are shown in the table. There is some dose-response information for the AFB1 DNA adduct formation, but the rodent studies were conducted with only a single mutagenic dose. It should be noted that the neonatal mouse is very sensitive to the induction of mutations (and also susceptible to the induction of tumors), but the adult mouse exposed to AFB1 shows neither mutation nor tumors; this difference in sensitivity is believed to be due to differential ontological expression patterns in glutathione-S-transferase (GST) activity.
Data from studies with chemoprevention agents add considerably to the WOE and understanding of the KE as necessary but not sufficient. In particular, two datasets are shown in the Data Concordance Table: Roebuck et al. (1991) with oltipraz, and Johnson et al. (2014) with CDDO-Im. Both datasets demonstrated a significant reduction in tumor burden with a concomitant decrease in altered hepatic foci (AHF) (Johnson et al., 2014), that was correlated with reduction but not elimination of the pro-mutagenic DNA adducts. The reduction in DNA adducts was likely due in part to induction of GST activity. In any case, both datasets demonstrate that the presence of pro-mutagenic adducts, alone, does not result in AHF or HCC; that is, adduct formation is necessary but not sufficient.
Dose-Time Concordance Table Based on Available Data | Increasing Time -->
Dose (ppb in diet) | Met. Activ'n | Pro-mutagenic DNA Adducts | Insufficient/Mis-repair of pro-mutagenic DNA adducts* | Induced mutation in critical gene(s)** | Clonal expansion of mutant cells (pre-neoplastic lesions) | Hepatocellular Carcinomas
0 | | | | | -/+ (0.06)* | --- (0)
1 | | | | | + (0.32) | -/+ (0.09)
5 | | | | | + (0.23) | -/+ (0.05)
15 | | | | | ++(0.62) | +(0.19)
50 | | | | | ++ (0.60) | +++ (0.8)
100 | | | | | ++(0.43) | ++++(1.0)
Data from same study (Wogan et al., 1974, Table 1)
- Wogan et al., 1974, Table 1. [Wogan G.N., Paglialunga S., Newberne P.M. 1974. Carcinogenic effects of low dietary levels of aflatoxin B1 in rats, Food. Cosmet. Toxicol. 12, 681-68].
Increasing Time -->
Dose (Rat Liver mg/kg ip, Single Dose) | Met. Activ'n | Pro-mutagenic DNA Adducts | Insufficient/Mis-repair of pro-mutagenic DNA adducts* | Induced mutation in critical gene(s)** | Clonal expansion of mutant cells (pre-neoplastic lesions) | Hepatocellular Carcinomas
10 | | 0.37 pmol adduct/mg DNA | | | |
25 | | 0.48 pmol adduct/mg DNA | | | |
65 | | 1.47 pmol adduct/mg DNA | | | |
160 | | 3.93 pmol adduct/mg DNA | | | |
390 | | 8.54 pmol adduct/mg DNA | | | |
1000 | | 16.48 pmol adduct/mg DNA | | | |
Laci/Big Blue Rat*** mg/kg/d ip
0.25 | | | 500 mutants/ 106 (measured in a surrogate gene) | |
cII/Big Blue mouse ip****
6 mg/kg (neonate) | | | 900 mutants/ 106 (measured in a surrogate gene) | | |
6 mg/kg (adult) | | | no increase | | |
60 mg/kg (adult) | | | no increase | | |
Table of Reversibility of KEs
Dose-Time Concordance Table for Reversibility of KEs | Increasing Time -->
Dose (Rat Liver mg/kg ip, Single Dose) | Met. Activ'n | Pro-mutagenic DNA Adducts | Insufficient/Mis-repair of pro-mutagenic DNA adducts* | Induced mutation in critical gene(s)** | Clonal expansion of mutant cells (pre-neoplastic lesions) | Hepatocellular Carcinomas
AFB1 w/o Oltipraz | 0.25 mg/kg | | +++ | | -/+ 13% | -/+ 11%
AFB1 w/ Oltipraz | 0.25 mg AFB1/kg w/ 0.075% in diet | | + 75% reduction | | -/+ 4% | -/+ 0%
AFB1 w/o CDDO-Im^^ | 200 mg/kg | | +++ | | +++++ (23/23) | ++++ (96%, 22/23)
AFB1 w/ CDDO-Im^^ | 200 mg/kg | | + (N7: 50-80% reduction FAPy: 50-70% reduction) | | +(3/20) | --(0/20)
Table References Chen T., Heflich R.H., Moore M.M., Mei N.2010. Differential mutagenicity of aflatoxin B1 in the liver of neonatal and adult mice.. Environ Mol Mutagen. 51(2), 156-63
Dycaico M.J., Stuart G.R., Tobal G.M., de Boer J.G., Glickman B.W., Provost G.S.1996. Species-specific differences in hepatic mutant frequency and mutational spectrum among lambda/lacI transgenic rats and mice following exposure to aflatoxin B1.. Carcinogenesis. 17(11), 2347-5
Johnson N.M., Egner P.A., Baxter V.K., Sporn M.B., Wible R.S., Sutter T.R., Groopman J.D., Kensler T.W., Roebuck B.D.2014. Complete protection against aflatoxin B1-induced liver cancer with triterpenoid: DNA adduct dosimetry, molecular signature and genotoxicity threshold.. Cancer Prev Res (Phila).
Roebuck B.D., Liu Y.L., Rogers A.E., Groopman J.D., Kensler T.W.1991. Protection against aflatoxin B1-induced hepatocarcinogenesis in F344 rats by 5-(2-pyrazinyl)-4-methyl-1,2-dithiole-3-thione (oltipraz): predictive role for short-term molecular dosimetry.. Cancer Res. 51(20), 5501-6
Hypothetical and Ideal Data: Dose-Time Concordance Table
Given the importance of evaluating AOP information using a dose- and time-concordance table, and the fact that the appropriate data are not available for AFB1, we constructed a table to indicate what would be expected in a hypothetical ideal situation. It is expected that each of the KE will show a dose-response relationship with upstream KE observed at lower exposure levels than the downstream KE, and the AO observed only at the higher doses. Likewise the upstream KE would be expected to be observed at earlier times than the downstream KE or the apical outcome. Thus metabolism to reactive AFB1 forms must occur prior to the observation of DNA adducts. These adducts must be insufficiently repaired, not repaired, or mis-repaired prior to the observation of mutation in the critical cancer gene. For a mutagenic AOP, it is important that the mutation is induced prior to the clonal expansion of cells. Furthermore in this AOP a critical gene mutation leads to the formation of pre-neoplastic lesions, which must precede the formation of tumors. For chronic exposure, one would expect that the frequency of mutant cells would increase with the increased length of exposure; that is, the early KE will continue to occur with time leading to more adducts being formed and more mutations being induced.
While the studies presented in the concordance did not specifically measure DNA repair or induction of mutations, they do provide data on KE#3 (AHF frequency) and the AO (HCC tumor incidence). Treatment with chemoprotective agents decreased AHF formation significantly for oltipraz (Roebuck et al., 1991), while for CDDO-Im, AHF incidence was reduced to background/control levels (Johnson et al., 2014). In these studies, the AO HCC tumor incidence was either significantly reduced (oltipraz) or completely eliminated (CDDO-Im; 0% HCC incidence).
Dose | Increasing Time -->
KE (ppb in diet) | Metabolic Activation | Pro-mutagenic DNA Adducts | Insufficient/Mis-repair of pro-mutagenic DNA adducts | Induced mutation in critical gene(s) | Clonal expansion of mutant cells (pre-neoplastic lesions) | Hepatocellular Carcinomas
0 | - | - | - | - | -/+ (0.06) | --- (0)
1 | + | ++ | + | + | + (0.32) | -/+ (0.09)
5 | ++ | +++ | ++ | ++ | + (0.23) | -/+ (0.05)
15 | +++ | ++++ | +++ | +++ | ++ (0.62) | + (0.19)
50 | ++++ | +++++ | +++++ | +++++ | ++ (0.60) | +++ (0.8)
100 | +++++ | ++++++ | +++++ | +++++ | ++ (0.43) | ++++ (1.0)
| Reversibility:
**AFB w/o Oltipraz | +++ | +++ | ++ | ++ | -/+ | -/+
**AFB w/ Oltipraz | +++ | + | + | + | -/+ | -/+
***AFB w/o CDDO-Im | | +++ | | | +++++ | ++++
***AFB w/ CDDO-Im | | + | | | + | --
* Wogan et al., 1974, Table 1. Wogan G.N., Paglialunga S., Newberne P.M. 1974. Carcinogenic effects of low dietary levels of aflatoxin B1 in rats, Food. Cosmet. Toxicol. 12, 681-68. Roebuck et al., 1991 Johnson et al., 2014

Quantitative considerations:
Support for Biological Plausibility of KERs
Empirical Support for KERs | Defining Question | High (Strong) | Moderate | Weak
| Does the empirical evidence support that a change in KEup leads to an appropriate change in KEdown? Consider dose-response concordance, temporality (i.e., KEup occurs at lower dose and earlier time point than KE down and incidence concordance (i.e., is the incidence of KEup > than that for KEdown). | Multiple studies showing change in both events following exposure to a specific stressor. (Extensive evidence for temporal, dose-response and incidence concordance. | There is at least one line of experimental evidence showing change in both events following exposure to a specific stressor.There is at least one line of experimental evidence for temporal and/or dose-response and incidence concordance. | Limited or no studies reporting change in both events following exposure to a specific stressor (i.e., endpoints never measured in the same study or not at all). -Lacking evidence of temporal or dose-response concordance.
Hepatic metabolic activation directly to formation of pro-mutagenic DNA adducts | Empirical Support of the pre-MIE => MIE is Strong Rationale: Pre-MIE (upstream) occurs prior to MIE (downstream) so temporal concordance strong; without metabolic activation, do not get mutations with in vitro systems—no activation, no adducts to lead to mutations
Pro-mutagenic adduct formation directly to Insufficient / Mis-repair of pro-mutagenic adducts | Empirical Support of the MIE => KE1 is Moderate Rationale: Data are indirect, such as yeast with DNA repair deficiencies demonstrate increased mutations (Guo et al., 2005), but theory is well accepted; also indirectly supported by data demonstrating decreases in pro-mutagenic adducts result in decreased downstream events (AHF & HCC) (Roebuck et al., 1991; Johnson et al., 2014).
Insufficient/Mis-repair directly to Induced mutation in critical genes | Empirical Support of the KE1 => KE2 is Moderate Rationale: While there is no available information that insufficient/mis-repair of DNA adducts leads directly to induced mutations in critical genes. there is evidence that AFB1 induces mutations in a number of different mutation models, both in vitro and in vivo. The induction of mutations occurs in a dose-response manner and also occurs shortly after the exposure to AFB1 Based on data from the surrogate gene mutation assays, it is clear that AFB1 is able to induce the type of mutation that is seen in codon 249 of the p53 gene in human HCCs from regions with high AFB1 exposure
Induced mutations directly to clonal expansion/proliferation of mutant cells (AHF) | Empirical Support of the KE2 => KE3 is Moderate Rationale: Assume critical gene mutation is extant resulting in transformed cells, typically identified with altered enzymatic/histopathologic techniques; KER indirectly supported by <1% GST-P+ to >10% GST-P+ hepatocytes after 3-4 wks of AFB1 as surrogate for mutation in AHF mutant cells, as stated in Johnson et al., 2014; Plausibility based on other models of HCC by mutagenic: induction and progression of AHF.
Clonal Expansion directly to HCC | Empirical Support of the KE3 => AO is Strong: pathogenesis of AHF to liver cancer (Dragan & Pitot) Rationale: The plethora of longer term initiation-promotion studies provide much evidence of the link from clonal expansion of foci to HCC. Indirect for AFB but may have plenty of evidence
Indirect: Pro-mutagenic adduct to AHF | Empirical Support of MIE => KE3 is Strong: chemoprevention data with reduced adducts & decrease/no foci Rationale Based on the relationship of adducts to AHF, data on chemopreventive agents that specifically decrease adduct formation also decrease or even eliminate the occurrence of AHF.
Indirect: Pro-mutagenic adduct to HCC | Empirical Support of MIE => AO is Strong: chemoprevention data with reduced adducts & decrease/no HCC Rationale: AFB1 appears to act as both a tumor initiator and a tumor promoter. The tumor promotional effects are blocked by triterpenoid chemopreventants and decrease tumor occurrence in the presence of adducts. Hence, adducts are necessary for tumors to occur but not entirely sufficient.
Indirect: Mutations to HCC | Empirical Support of KE2 => AO is Moderate: Rationale: Strong evidence that AFB1 preferentially induces G:C to T:A transversions in a variety of mutation assays; Codon 249 3rd base G:C to T:A transversions found in up to 50-75% human tumors from populations with high AFB1 exposure & low HBV incidence; G:C to T:A transversion mutations matches AFB1-induced mutations; no info on whether those tumor mutations were early initiating mutations or late-forming, progression-related mutations, so evidence is moderate; biological plausibility is strong
Uncertainties and Conflicting Evidence for KERs and AOP
Support for Biological Plausibility of KERs
Uncertainty and Conflicting Evidence for KERs and AOP | Defining Question | High (Strong) | Moderate | Weak
| Are there inconsistencies in empirical support across taxa, species which don’t align with appropriate pattern for hypothesized KERs and AOP? Are there significant knowledge gaps or uncertainties with regard to the relationship between the KEs and overall AOP? | No (or very few) knowledge gaps or inconsistent / conflicting lines of evidence.) | Some inconsistent evidence but which can be explained by factors such as experimental design, technical considerations, differences among laboratories, etc.) | Contradictory evidence in for which no plausible explanation is known.
Hepatic metabolic activation directly to formation of pro-mutagenic DNA adducts | Inconsistencies / Uncertainties of Pre-MIE => MIE is Strong Rationale: Highly certain.
Pro-mutagenic adduct formation directly to Insufficient / Mis-repair of pro-mutagenic adducts | Inconsistencies / Uncertainties of MIE => KE1 is Strong. Rationale: Highly certain.
Insufficient/Mis-repair directly to Induced mutations in critical gene | Inconsistencies / Uncertainties of KE1 => KE2 is Moderate Rationale: No direct evidence/data on induction of mutation in critical gene; AFB1 induces G:C to A:T transversion mutations in variety of mutation assays (surrogate genes); high percentage of tumors in high AFB1 exposure regions have matching G:C to A:T transversion mutations
Induced mutations directly to clonal expansion of mutant cells | Inconsistencies / Uncertainties of KE2 => KE3 is Moderate. Assume critical gene mutation is extant resulting in transformed cells, typically identified with altered enzymactic/histopath techniques; KER possibly supported by <1% GST-P+ to >10% GST-P+ hepatocytes after 3-4 wks of AFB1 as surrogate for mutation in AHF mutant cells, as stated in Johnson et al., 2014; Plausibility based on other models of HCC by mutagenic: induction and progression of AHF Rationale: Plausible but with minimal knowledge support due to technical limitations
Clonal Expansion directly to HCC | Inconsistencies / Uncertainties of KE3 => AO is Strong Rationale: Chemoprevention data: no foci leads to no tumors; Dragan & Pitot liver tumor etiology
Indirect: Pro-mutagenic adduct to AHF | Inconsistencies / Uncertainties of MIE => KE3 is Strong Rationale: It is not known whether the early occurring mutations that occur from N7 or FAPy adducts are the same as those that lead to AHF. Nonetheless, the effects of mutations are apparent in AHF and used for their identification.
Indirect: Pro-mutagenic adduct to HCC | Inconsistencies / Uncertainties of MIE => AO is Strong Rationale: It is not known whether the adducts occurring from AFB1 exposure lead to mutations that are directly causal for tumors. Nonetheless, there is a strong relationship between adducts and tumors when chemopreventants are not used; conversely decreases in adduct levels reduced or eliminated HCC incidence.
Indirect: Critical Gene Mutations to HCC | Inconsistencies / Uncertainties of KE2 => AO is Moderate Rationale: There are no data to directly address this. Indirect evidence: There is a high association between exposure to AFB1 and codon 249 mutations in human HCC.

References:
Jarabek A.M., Pottenger L.H., Andrews L.S., Casciano D., Embry M.R., Kim J.H., Preston R.J., Reddy M.V., Schoeny R., Shuker D., Skare J., Swenberg J., Williams G.M., Zeiger E.2009. Creating context for the use of DNA adduct data in cancer risk assessment: I. Data organization.. Crit Rev Toxicol. 39(8), 659-7
Moore, M.M., R.H. Heflich, L. Haber, B.C. Allen, A. M. Shipp, and R.L. Kodell. 2008. Analysis of in vivo mutation data can inform cancer risk assessment, Regulatory Toxicology and Pharmacology. 51:151-161.
Parsons BL, Myers MB, Meng F, Wang Y, McKinzie PB. 2010. Oncomutations as biomarkers of cancer risk. Environ Mol Mutagen. 51(8-9):836-850.
Pottenger L.H., Andrews L.S., Bachman A.N., Boogaard P.J., Cadet J., Embry M.R., Farmer P.B., Himmelstein M.W., Jarabek A.M., Martin E.A., Mauthe R.J., Persaud R., Preston R.J., Schoeny R., Skare J., Swenberg J.A., Williams G.M., Zeiger E., Zhang F., Kim J.H., et al.2014. An organizational approach for the assessment of DNA adduct data in risk assessment: case studies for aflatoxin B1, tamoxifen and vinyl chloride.. Crit Rev Toxicol. 44(4), 348-91